nabilone
Rattus norvegicus, Comparative Toxicogenomics Database, MeSH C011941

Nabilone binds to protein:
- Cnr2 (PMID 21871882)

Interactions in context:
- nabilone binds to and results in increased activity of TRPV2 protein (PMID 18550765)
